Beta-zeacarotene biosynthesis in Synechococcus elongatus (strain ATCC 33912 / PCC 7942 / FACHB-805) (Anacystis nidulans R2)

Class: Carotenoid biosynthesis

Member: Lycopene beta cyclase, gene crtL (Synpcc7942_2062), UniProt Q55276, EC 5.5.1.19
  a carotenoid psi-end derivative => a carotenoid beta-end derivative [RHEA:55620] PMID:7919981, PMID:8344419
  all-trans-lycopene => gamma-carotene [RHEA:32219] PMID:7919981, PMID:8344419
  gamma-carotene => all-trans-beta-carotene [RHEA:32239] PMID:7919981, PMID:8344419
  all-trans-neurosporene => beta-zeacarotene [RHEA:67976] PMID:7919981
  Cofactors: FAD
  Regulation: Inhibited by the bleaching herbicide 2-(4-methylphenoxy)triethylamine hydrochloride (MPTA).
  Evidence for the pathway: experimental (PMID:7919981)
